Increase, Reactive oxygen species leads to Increase, D1 protein deactivation
Key event relationship 2549, AOP-Wiki
Upstream event: Increase, Reactive oxygen species
Downstream event: Increase, D1 protein deactivation

Part of:
- Deposition of ionizing energy leading to population decline via inhibition of photosynthesis (AOP 386)